MNXR197119: reaction in the MetaNetX namespace

Reaction: ajugose + myo-inositol = galactinol + verbascose
Mass and charge balanced.
Compounds:
- ajugose (MNXM10611; chebi:28554), C36H62O31, charge 0, SMILES OC[C@H]1O[C@H](OC[C@H]2O[C@H](OC[C@H]3O[C@H](OC[C@H]4O[C@H](OC[C@H]5O[C@H](O[C@]6(CO)O[C@H](CO)[C@@H](O)[C@@H]6O)[C@H](O)[C@@H](O)[C@@H]5O)[C@H](O)[C@@H](O)[C@H]4O)[C@H](O)[C@@H](O)[C@H]3O)[C@H](O)[C@@H](O)[C@H]2O)[C@H](O)[C@@H](O)[C@H]1O
- myo-inositol (MNXM1105941; chebi:17268), C6H12O6, charge 0, SMILES O[C@H]1[C@H](O)[C@@H](O)[C@H](O)[C@@H](O)[C@H]1O
- galactinol (MNXM1371207; metacycM:CPD-458), C12H22O11, charge 0, SMILES OC[C@H]1O[C@H](O[C@H]2[C@H](O)[C@H](O)[C@H](O)[C@@H](O)[C@@H]2O)[C@H](O)[C@@H](O)[C@H]1O
- verbascose (MNXM7880; chebi:28586), C30H52O26, charge 0, SMILES OC[C@H]1O[C@H](OC[C@H]2O[C@H](OC[C@H]3O[C@H](OC[C@H]4O[C@H](O[C@]5(CO)O[C@H](CO)[C@@H](O)[C@@H]5O)[C@H](O)[C@@H](O)[C@@H]4O)[C@H](O)[C@@H](O)[C@H]3O)[C@H](O)[C@@H](O)[C@H]2O)[C@H](O)[C@@H](O)[C@H]1O
EC numbers: 2.4.1

The same reaction in each source database:
- MetaCyc RXN-8288: verbascose + galactinol => ajugose + myo-inositol
